Organism: not recorded
Cofactors: Zinc (II) ion

Reactions catalysed
D-Xylitol + NAD <=> D-Xylulose + NADH + Hydrogen Ion

Enzyme or complex: L-iditol 2-dehydrogenase (MGC82073 protein, MGC82073, UniProt Q6DJK7)